glutathionate(1-) (Homo sapiens): relations recorded in HumanCyc
Pathway Commons derived these pairs by rule from the database's reactions. Any PMIDs belong to those reactions, and may not test the pair.

glutathionate(1-) is produced from S-(2-hydroxyacyl)glutathione.
glutathionate(1-) is used to produce 12(R)-HETE(1-); 5-oxo-L-prolinate [PMID 19109178, 25931127]; S-(2,4-dinitrophenyl)glutathione(1-) [PMID 8182750, 8203914, 8331657, 8431482, 9551553, 9839448 and 15 more]; chloride; hydrogen sulfide; hypoglycin B.
glutathionate(1-) reacts with (2S,4S)-hypoglycin A; 1-chloro-2,4-dinitrobenzene [PMID 8182750, 8203914, 8331657, 8431482, 9551553, 9839448 and 15 more]; 12(R)-HPETE(1-); S-sulfanylglutathionate(1-); fumarate(2-); polysulfur.